Pathway figure: Lignin synthesis pathway map
Paper: Transcriptome analysis of the transition from primary to secondary growth of vertical stem in Eucalyptus grandis. Fangping Zhou, et al. BMC Plant Biol. 2024;24(NA). PMC10851593, F4
Possible Homo sapiens genes, matched automatically to the figure's text: INS, CAD, COMT

Caption: Lignin synthesis pathway map. The color scale represents the module-trait correlations from –1 (blue) to 1 (red). The color bar indicates expression and correlation levels from low(blue) to high (red). Panels IN3, IN5, IN7, IN9 and IN11 represent the different internodes stage, respectively. The necessary copyright authorization was secured to use the KEGG image shown in the figure
